Cyproterone acetate (JAN/USAN)
KEGG drug D01368

## Properties
  Formula: C24H29ClO4
  Exact mass: 416.1754
  Mol weight: 416.93

## Efficacy
  Androgen receptor antagonist

## Targets
  NR3C4 (AR)

## Pathways of the targets
  Oocyte meiosis (hsa04114)

## Class
  Antineoplastic
  DG01591  Androgen receptor antagonist
  DG01623  Steroid-type antiandrogen

## Classification
  Anatomical Therapeutic Chemical (ATC) classification > G GENITO URINARY SYSTEM AND SEX HORMONES > G03 SEX HORMONES AND MODULATORS OF THE GENITAL SYSTEM > G03H ANTIANDROGENS > G03HA Antiandrogens, plain > G03HA01 Cyproterone
  Drug groups > Antineoplastic > DG01591  Androgen receptor antagonist > DG01623  Steroid-type antiandrogen > DG00475  Cyproterone
  Target-based classification of drugs > Nuclear receptors > Estrogen like receptors > 3-Ketosteroid receptor > NR3C4 (AR)

## Comment
  ATC code: G03HA01
  Chemical structure group: DG00475

## Cross-references
  CAS: 427-51-0
  PubChem: 7848431
  ChEBI: 50743
  PDB-CCD: CA4[PDBj]
  LigandBox: D01368
  J-GLOBAL: J37.065G
